MNXR196675: reaction in the MetaNetX namespace

Reaction: kauralexin A1 (MNXM1365604) + 2 a reduced flavin (MNXM728238) + 2 O2 (MNXM735438) = kauralexin A3 (MNXM1365606) + 2 an oxidized flavin (MNXM729100) + 3 H2O (WATER)
Not balanced or not checked.
Compounds:
- kauralexin A1 (MNXM1365604; metacycM:CPD-13539), C20H31O2, charge -1, SMILES CC1(C)CCC[C@]2(C)[C@@H]1CC[C@]13CC(C(=O)[O-])[C@H](CC[C@H]12)C3
- a reduced flavin (MNXM728238; chebi:62787), C12H11N4O2*, charge 0, SMILES [*]N1C2=CC(C)=C(C)C=C2NC2=C1NC(=O)NC2=O
- O2 (MNXM735438; chebi:15379), O2, charge 0, SMILES O=O
- kauralexin A3 (MNXM1365606; metacycM:CPD-13541), C20H29O3, charge -1, SMILES CC1(C=O)CCC[C@]2(C)[C@@H]1CC[C@]13CC(C(=O)[O-])[C@H](CC[C@H]12)C3
- an oxidized flavin (MNXM729100; chebi:60531), C12H8N4O2*, charge -1, SMILES [*]N1C2=CC(C)=C(C)C=C2N=C2C(=O)[N-]C(=O)N=C21
- H2O (WATER; mnx:WATER), H2O, charge 0, SMILES [H]O[H]
EC numbers: 1.14.14

The same reaction in each source database:
- MetaCyc RXN-12597: kauralexin A1 + 2 dioxygen + 2 a reduced [NADPH-hemoprotein reductase] => kauralexin A3 + 3 H2O + 2 an oxidized [NADPH-hemoprotein reductase]
